Causal activity model. Organism: Mus musculus.

1. activity of Ccdc28a [mutant phenotype: PMID 38597936]
   is causally upstream of or within spermatogenesis [mutant phenotype: PMID 38597936]
2. activity of Ccdc28a [mutant phenotype: PMID 38597936]
   is causally upstream of or within sperm motility [mutant phenotype: PMID 38597936]
3. activity of Ccdc28a [mutant phenotype: PMID 38597936]
   is causally upstream of or within step 4 (cellular component organization) [mutant phenotype: PMID 38597936]
4. cellular component organization
   occurs in: sperm [PMID 38597936]
5. activity of Ccdc28a [mutant phenotype: PMID 38597936]
   is causally upstream of or within single fertilization [mutant phenotype: PMID 38597936]
6. activity of Ccdc28a [mutant phenotype: PMID 38597936]
   is causally upstream of or within step 7 (acrosome assembly) [mutant phenotype: PMID 38597936]
7. acrosome assembly
   occurs in: sperm [PMID 38597936]
8. activity of Ccdc28a [direct assay: PMID 38597936]
   occurs in: testis [PMID 38597936]
9. activity of Spaca1 [mutant phenotype: PMID 38597936]
   is causally upstream of or within step 10 (cellular component organization) [mutant phenotype: PMID 38597936]
10. cellular component organization
   occurs in: sperm head [PMID 38597936]
11. activity of Gsk3a [mutant phenotype: PMID 38597936]
   is causally upstream of or within step 12 (cellular component organization) [mutant phenotype: PMID 38597936]
12. cellular component organization
   occurs in: acrosomal vesicle [PMID 38597936]
13. activity of Ccdc28a [mutant phenotype: PMID 38597936]
   is causally upstream of or within step 14 (cell morphogenesis) [mutant phenotype: PMID 38597936]
14. cell morphogenesis
   occurs in: sperm [PMID 38597936]
15. protein binding, enabled by Spaca1 [physical interaction: PMID 38597936]
16. protein binding, enabled by Gsk3a [physical interaction: PMID 38597936]
17. protein binding, enabled by Ccdc28a [physical interaction: PMID 38597936]

Gene products: Ccdc28a, Gsk3a, Spaca1

Model: Ccdc28a, Gsk3a, Spaca1 mouse PMID:38597936